MNXR163452: CMP-N-acetyl-beta-neuraminate:a beta-D-galactosyl-(1->3)-N-acetyl-beta-D-galactosaminyl-R alpha-(2->3)-N-acetylneuraminyltransferase (configuration-inverting)

Reaction: CMP + N-Acetyl-alpha-neuraminyl-(2->3)-beta-D-galactosyl-(1->3)-N-acetyl-beta-D-galactosaminyl-R = CMP-N-acetyl-beta-neuraminate + beta-D-Galactosyl-(1->3)-N-acetyl-beta-D-galactosaminyl-R
Not balanced or not checked.
Compounds:
- CMP (MNXM1103302; chebi:60377), C9H12N3O8P, charge -2, SMILES NC1=NC(=O)N([C@@H]2O[C@H](COP(=O)([O-])[O-])[C@@H](O)[C@H]2O)C=C1
- N-Acetyl-alpha-neuraminyl-(2->3)-beta-D-galactosyl-(1->3)-N-acetyl-beta-D-galactosaminyl-R (MNXM1133730; keggC:C15939), C25H41N2O19*, charge 0, SMILES [*]O[C@@H]1O[C@H](CO)[C@H](O)[C@H](O[C@@H]2O[C@H](CO)[C@H](O)[C@H](O[C@]3(C(=O)O)C[C@H](O)[C@@H](NC(C)=O)[C@H]([C@H](O)[C@H](O)CO)O3)[C@H]2O)[C@H]1NC(C)=O
- CMP-N-acetyl-beta-neuraminate (MNXM1103953; chebi:57812), C20H29N4O16P, charge -2, SMILES CC(=O)N[C@H]1[C@H]([C@H](O)[C@H](O)CO)O[C@](OP(=O)([O-])OC[C@H]2O[C@@H](N3C=CC(N)=NC3=O)[C@H](O)[C@@H]2O)(C(=O)[O-])C[C@@H]1O
- beta-D-Galactosyl-(1->3)-N-acetyl-beta-D-galactosaminyl-R (MNXM1133731; keggC:C16177), C14H24NO11*, charge 0, SMILES [*]O[C@@H]1O[C@H](CO)[C@H](O)[C@H](O[C@@H]2O[C@H](CO)[C@H](O)[C@H](O)[C@H]2O)[C@H]1NC(C)=O
EC numbers: 2.4.3.2 (beta-D-galactosyl-(1->3)-N-acetyl-beta-D-galactosaminide alpha-2,3-sialyltransferase)

The same reaction in each source database:
- KEGG R11715 (CMP-N-acetyl-beta-neuraminate:a beta-D-galactosyl-(1->3)-N-acetyl-beta-D-galactosaminyl-R alpha-(2->3)-N-acetylneuraminyltransferase (configuration-inverting)): CMP-N-acetylneuraminate + beta-D-Galactosyl-(1->3)-N-acetyl-beta-D-galactosaminyl-R <=> CMP + N-Acetyl-alpha-neuraminyl-(2->3)-beta-D-galactosyl-(1->3)-N-acetyl-beta-D-galactosaminyl-R
